Organism: Homo sapiens
Category: Drug Action

## Compounds and other labels in the diagram
Levonorgestrel

Pathway: Levonorgestrel Drug Metabolism Action Pathway (SMP0142825)